# Halofantrine
KEGG compound C07634

Properties:
* Formula: C26H30Cl2F3NO
* Exact mass: 499.1657
* Mol weight: 500.4237

Comment:
* Same as: D08033

Cross-references:
* CAS: 69756-53-2
* PubChem: 9836
* ChEBI: 5612
* NIKKAJI: J18.879D
